Compound: Dihydrobiochanin A
KEGG compound C02675
Also called: 2,3-Dihydrobiochanin A

Properties
- Formula: C16H14O5
- Exact mass: 286.0841
- Mol weight: 286.28

Reactions
- Dihydrobiochanin A + NADP+ <=> Biochanin A + NADPH + H+ (R02954, EC 1.3.1.46)

Pathways
- Isoflavonoid biosynthesis (map00943)

Classification
- Lipids > PK  Polyketides > PK12 Flavonoids > PK1205 Isoflavonoids
- Phytochemical compounds > Flavonoids > Isoflavonoids > Isoflavanones

Cross-references
- CAS: 83920-62-1
- PubChem: 5646
- LIPIDMAPS: LMPK12050475
- KNApSAcK: C00009553
- NIKKAJI: J303.867J
